Sfxn1 (MGI:MGI:2137677)
Organism: Mus musculus
Type: Gene Ontology causal activity model

Annotated activities:
- Sfxn1 acts causally upstream of or within iron ion transport [PMID 11274051]
- Sfxn1 acts causally upstream of or within erythrocyte differentiation [PMID 11274051]
Other statements:
- Sfxn1 (located in mitochondrial inner membrane) [PMID 12865426]
- Sfxn1 (located in mitochondrion (part of brain)) [PMID 14651853]
- Sfxn1 (located in mitochondrion (part of heart)) [PMID 14651853]
- Sfxn1 (located in mitochondrion (part of liver)) [PMID 14651853]
- Sfxn1 (located in mitochondrion (part of metanephros)) [PMID 14651853]
- Sfxn1 (located in mitochondrion) [PMID 18614015]